Type: phenotype
Organism: Homo sapiens

Curated causal relations that act on it:
1. CPSF3 (Cleavage and polyadenylation specificity factor subunit 3) up-regulates [this phenotype] (indirect).
  Evidence (PMID 30507380; Homo sapiens): Replication-dependent (RD) core histone mRNA produced during S-phase is the only known metazoan protein-coding mRNA presenting a 3' stem-loop instead of the otherwise universal polyA tail. A metallo β-lactamase (MBL) fold enzyme, cleavage and polyadenylation specificity factor 73 (CPSF73), is proposed to be the sole endonuclease responsible for 3' end processing of both mRNA classes.
2. CSTF complex (complex: CSTF2, CSTF1, CSTF3) up-regulates [this phenotype] (indirect).
  Evidence (PMID 10669729; Homo sapiens): Polyadenylation of mRNA precursors is a two-step reaction requiring multiple protein factors. Cleavage stimulation factor (CstF) is a heterotrimer necessary for the first step, endonucleolytic cleavage, and it plays an important role in determining the efficiency of polyadenylation.
3. PAPOLA (Poly(A) polymerase alpha) up-regulates [this phenotype] (indirect).
  Evidence (PMID 19224921; Homo sapiens): Inositol 1,4,5-triphosphate receptor-binding protein released with inositol 1,4,5-triphosphate (IRBIT) associates with components of the mRNA 3' processing machinery in a phosphorylation-dependent manner and inhibits polyadenylation In addition to CPSF, IRBIT interacted in vitro with poly(A) polymerase (PAP), which is the enzyme recruited by CPSF to elongate the poly(A) tail, and inhibited PAP activity in a phosphorylation-dependent manner.
4. PAPOLB (Poly(A) polymerase beta) up-regulates [this phenotype] (indirect).
  Evidence (PMID 19224921; Homo sapiens): Inositol 1,4,5-triphosphate receptor-binding protein released with inositol 1,4,5-triphosphate (IRBIT) associates with components of the mRNA 3' processing machinery in a phosphorylation-dependent manner and inhibits polyadenylation In addition to CPSF, IRBIT interacted in vitro with poly(A) polymerase (PAP), which is the enzyme recruited by CPSF to elongate the poly(A) tail, and inhibited PAP activity in a phosphorylation-dependent manner.
5. SYMPK (Symplekin) up-regulates [this phenotype] (indirect).
  Evidence (PMID 16230528; Homo sapiens): Reconstitution experiments reveal that symplekin, previously shown to be necessary for cytoplasmic poly(A) tail elongation and translational activation of mRNAs during Xenopus oocyte maturation, is the essential heat-labile component.
6. TUT1 (Speckle targeted PIP5K1A-regulated poly(A) polymerase) up-regulates [this phenotype] (indirect).
  Evidence (PMID 21102410; Homo sapiens): Star-PAP is a poly (A) polymerase (PAP) that is putatively required for 3'-end cleavage and polyadenylation of a select set of pre-messenger RNAs (mRNAs)
7. TUT4 (Terminal uridylyltransferase 4) down-regulates [this phenotype] (indirect).
  Evidence (PMID 25480299): Uridylation occurs pervasively on mRNAs, yet its mechanism and significance remain unknown. By applying TAIL-seq, we identify TUT4 and TUT7 (TUT4/7), also known as ZCCHC11 and ZCCHC6, respectively, as mRNA uridylation enzymes. Uridylation readily occurs on deadenylated mRNAs in cells.
8. TUT7 (Terminal uridylyltransferase 7) down-regulates [this phenotype] (indirect).
  Evidence (PMID 25480299): Uridylation occurs pervasively on mRNAs, yet its mechanism and significance remain unknown. By applying TAIL-seq, we identify TUT4 and TUT7 (TUT4/7), also known as ZCCHC11 and ZCCHC6, respectively, as mRNA uridylation enzymes. Uridylation readily occurs on deadenylated mRNAs in cells. Consistently, purified TUT4/7 selectively recognize and uridylate RNAs with short A-tails (less than ∼ 25 nt) in vitro. PABPC1 antagonizes uridylation of polyadenylated mRNAs, contributing to the specificity for short A-tails.

Regulated entity: mRNA_polyadenylation
Identifier: SIGNOR-PH200